Organism: Homo sapiens

Complexes listed under this subunit:
1. [this subunit] x4 [PDB; PDB:6ban, PDB:6tu9, PDB:6ba5]

Subunit: ROR1